A KEGG ortholog group

## Reactions catalysed
- UDP-N-acetyl-D-galactosamine + Globoside <=> UDP + Forssman antigen (R05965)
- UDP-N-acetyl-D-galactosamine + iGb4-Cer <=> UDP + G02977 (R11322)

## Pathways
- Glycosphingolipid biosynthesis - globo and isoglobo series (map00603)
- Metabolic pathways (map01100)

## Functional classification
- KEGG Orthology (KO) > Brite Hierarchies > Protein families: metabolism > Glycosyltransferases
- Enzymes > 2. Transferases > 2.4  Glycosyltransferases > 2.4.1  Hexosyltransferases > 2.4.1.88  this ortholog
- Glycosyltransferases > Glycan extension > FORS blood group (Forssman antigen)
- Glycosyltransferase reactions [br08203.html] > N-Acetylgalactosaminyltransferase reactions

The ortholog described above: globoside alpha-N-acetylgalactosaminyltransferase
KEGG ortholog K00722
Symbol: GBGT1
EC: 2.4.1.88

## Genes in model organisms
- Homo sapiens (human): GBGT1
- Mus musculus (house mouse): Gbgt1
- Rattus norvegicus (rat): Gbgt1
- Danio rerio (zebrafish): gbgt1l6, gbgt1l8, gbgt1l9, 100330771, 141385806, gbgt1l4, gbgt1l3, gbgt1l5, gbgt1l2

## Cross-references
- GO: 0047277
- CAZy: GT6

## References
- Xu H et al. Characterization of the human Forssman synthetase gene. An evolving association between glycolipid synthesis and host-microbial interactions. J Biol Chem 274:29390-8 (1999) doi:10.1074/jbc.274.41.29390
